phosphatidylethanolamine
Homo sapiens, Comparative Toxicogenomics Database, MeSH C483858

Interactions in context:
- phosphatidylethanolamine results in increased stability of and results in increased activity of CYP1A2 protein (PMID 15966743)
- calpeptin inhibits the reaction [dehydroeburicoic acid promotes the reaction [MAP1LC3B protein binds to phosphatidylethanolamine]] (PMID 19848398)
- dehydroeburicoic acid promotes the reaction [MAP1LC3B protein binds to phosphatidylethanolamine] (PMID 19848398)
- PTEN protein binds to phosphatidylethanolamine (PMID 15313215)
- [TXN protein binds to PTEN protein] inhibits the reaction [PTEN protein binds to phosphatidylethanolamine] (PMID 15313215)

Effects on cell and tissue processes:
- [[Vehicle Emissions results in increased abundance of Particulate Matter] which affects glycerophospholipid metabolic process] which results in increased abundance of phosphatidylethanolamine, in A549 Cells (PMID 37832483)
- [Aerosols affects membrane raft organization] which results in increased abundance of phosphatidylethanolamine, in A549 Cells, Membrane Microdomains (PMID 33469865)
- Nicotine promotes the reaction [[Aerosols affects membrane raft organization] which results in increased abundance of phosphatidylethanolamine], in A549 Cells, Membrane Microdomains (PMID 33469865)
- [ortho-topolin riboside affects phosphatidylethanolamine metabolic process] which affects the abundance of phosphatidylethanolamine, in Lung, Cell Line, Tumor (PMID 35066937)
- [ortho-topolin riboside affects phosphatidylethanolamine metabolic process] which affects the abundance of phosphatidylethanolamine, in Lung, Cell Line (PMID 35066937)
- [ortho-topolin riboside affects phosphatidylethanolamine metabolic process] which results in increased abundance of phosphatidylethanolamine, in A549 Cells (PMID 35066937)
- [[Cadmium Chloride results in increased abundance of Cadmium] which affects phospholipid metabolic process] which results in increased abundance of phosphatidylethanolamine, in Adipocytes, Cells, Cultured (PMID 35301059)
